Regulator: BCL6 (BCL6 transcription repressor)
Species: Homo sapiens
Database: CollecTRI2
Regulator class: DNA-binding transcription factor
Content: signed links from curated resources and from text mining of abstracts (ExTRI2); counts in brackets are statements of an increase or a decrease

Activated targets (59):
- AICDA (activation induced cytidine deaminase): ExTRI2 (4 up, 0 down); PMID 23166356, 28544233, 15385936
- AKT1 (AKT serine/threonine kinase 1): ExTRI2; PMID 30420967
- AXL (AXL receptor tyrosine kinase): ExTRI2; PMID 28356518
- BLNK (B cell linker): ExTRI2; PMID 19855081
- C1QTNF9 (C1q and TNF related 9): ExTRI2 (2 up, 0 down); PMID 33502806
- CCL1 (C-C motif chemokine ligand 1): CytReg (2 up, 0 down); PMID 21801248
- CCL11 (C-C motif chemokine ligand 11): CytReg (2 up, 0 down); PMID 21801248
- CCL13 (C-C motif chemokine ligand 13): CytReg; PMID 21801248
- CCL17 (C-C motif chemokine ligand 17): CytReg; PMID 21801248
- CCL7 (C-C motif chemokine ligand 7): TFactS, CytReg (2 up, 1 down); PMID 21801248, 21106671
- CCND1 (cyclin D1): ExTRI2, GEREDB (6 up, 1 down); PMID 14654791, 11914273, 23169640, 28738086, 24917186, 31171971, 30420967
- CD40LG (CD40 ligand): ExTRI2 (3 up, 0 down); PMID 31431691, 22427637, 29133396
- CD8A (CD8 subunit alpha): ExTRI2; PMID 34135058
- CSF1R (colony stimulating factor 1 receptor): ExTRI2, GEREDB (4 up, 0 down); PMID 15860730
- CXCL11 (C-X-C motif chemokine ligand 11): CytReg; PMID 21106671
- CXCL13 (C-X-C motif chemokine ligand 13): ExTRI2; PMID 22427637
- CXCL14 (C-X-C motif chemokine ligand 14): CytReg; PMID 21106671
- CXCL2 (C-X-C motif chemokine ligand 2): CytReg; PMID 21106671
- CXCR4 (C-X-C motif chemokine receptor 4): ExTRI2, NTNU Curated (6 up, 1 down); PMID 19631565, 22427637, 24917186, 19816083, 21270405, 11341761
- CXCR5 (C-X-C motif chemokine receptor 5): ExTRI2 (6 up, 1 down); PMID 22427637, 21785430, 32634740, 19631565, 22491065, 22406686, 21636296, 27487330 and 2 more
- CYP2D6 (cytochrome P450 family 2 subfamily D member 6 (gene/pseudogene)): ExTRI2; PMID 29968852
- CYP2U1 (cytochrome P450 family 2 subfamily U member 1): ExTRI2; PMID 29968852
- CYP7B1 (cytochrome P450 family 7 subfamily B member 1): ExTRI2; PMID 29968852
- DCTN6 (dynactin subunit 6): ExTRI2; PMID 17088997, 15507530
- DUSP1 (dual specificity phosphatase 1): ExTRI2; PMID 25520401
- FLT1 (fms related receptor tyrosine kinase 1): ExTRI2; PMID 19816083
- FOXQ1 (forkhead box Q1): ExTRI2 (2 up, 0 down); PMID 32412910
- ICOS (inducible T cell costimulator): ExTRI2 (3 up, 0 down); PMID 22427637, 31431691
- ID2 (inhibitor of DNA binding 2): ExTRI2; PMID 23169640
- IGHE (immunoglobulin heavy constant epsilon): ExTRI2; PMID 23589612, 22422878
- IL1A (interleukin 1 alpha): ExTRI2, CytReg (2 up, 0 down); PMID 21106671, 22870299
- IL21 (interleukin 21): ExTRI2 (3 up, 0 down); PMID 31431691, 32226551, 24361642
- IRF8 (interferon regulatory factor 8): ExTRI2; PMID 23166356
- ITGB3 (integrin subunit beta 3): ExTRI2; PMID 19816083
- KMT2A (lysine methyltransferase 2A): ExTRI2; PMID 31395741
- KRT5 (keratin 5): ExTRI2; PMID 23708665
- LY96 (lymphocyte antigen 96): ExTRI2; PMID 35194734
- MAPK1 (mitogen-activated protein kinase 1): ExTRI2; PMID 30420967
- MLXIPL (MLX interacting protein like): ExTRI2; PMID 24892698
- MMP2 (matrix metallopeptidase 2): ExTRI2; PMID 30420967
- MMP9 (matrix metallopeptidase 9): ExTRI2; PMID 30420967
- MYB (MYB proto-oncogene, transcription factor): ExTRI2; PMID 23166356
- MYLK (myosin light chain kinase): ExTRI2; PMID 33182312
- PDCD1 (programmed cell death 1): ExTRI2 (7 up, 0 down); PMID 28586108, 22427637, 24489092, 19631565
- PPARG (peroxisome proliferator activated receptor gamma): ExTRI2; PMID 28671040
- SCD (stearoyl-CoA desaturase): ExTRI2; PMID 32133634
- SH2D1A (SH2 domain containing 1A): ExTRI2 (2 up, 0 down); PMID 32130407, 22427637
- SLC22A6 (solute carrier family 22 member 6): ExTRI2 (5 up, 0 down); PMID 25234312, 22530049
- SLC22A8 (solute carrier family 22 member 8): ExTRI2 (2 up, 0 down); PMID 22530049, 25234312
- SMAD2 (SMAD family member 2): ExTRI2; PMID 31346987
- SMAD3 (SMAD family member 3): ExTRI2; PMID 31346987
- SOCS3 (suppressor of cytokine signaling 3): ExTRI2; PMID 28671040
- SPI1 (Spi-1 proto-oncogene): ExTRI2; PMID 23166356
- TAS1R1 (taste 1 receptor member 1): ExTRI2; PMID 36973489
- TCF7 (transcription factor 7): ExTRI2; PMID 31175159
- TOX (thymocyte selection associated high mobility group box): ExTRI2; PMID 31844658
- TRH (thyrotropin releasing hormone): ExTRI2; PMID 33419791
- TXN (thioredoxin): ExTRI2; PMID 27132507
- ZBTB16 (zinc finger and BTB domain containing 16): ExTRI2; PMID 32719520

Repressed targets (162):
- GPR183: ExTRI2; PMID 22427637, 25176650
- IRF4: ExTRI2, TRRUST, DoRothEA_A (0 up, 4 down); PMID 10601358, 22422878, 30166694
- FCER2: TRRUST, SIGNOR (0 up, 4 down); PMID 11342629
- EREG: ExTRI2, NTNU Curated (0 up, 2 down); PMID 23074094
- BAX: ExTRI2 (2 up, 2 down); PMID 36005560, 11092811, 33017467
- TNF: ExTRI2; PMID 20709805
- PRDM1: ExTRI2, GEREDB, NTNU Curated, DoRothEA_A (5 up, 39 down); PMID 12165517, 18256039, 20123757, 20483239, 19405121, 21674482, 22406686, 15240705 and 25 more
- BATF: ExTRI2; PMID 24863065
- BCL2: ExTRI2, NTNU Curated (1 up, 12 down); PMID 19549844, 38060451, 33045065, 28738086, 26657288, 19307668, 32601467, 30420967 and 3 more
- ATR: ExTRI2, GEREDB (0 up, 11 down); PMID 17558410, 18346918, 18487509, 18524763, 19405121, 38169532
- IL2RA: ExTRI2; PMID 28303891
- PTPRO: ExTRI2, GEREDB (0 up, 4 down); PMID 19855081
- FCER1G: ExTRI2; PMID 10490661
- CD274 (CD274 molecule): ExTRI2 (0 up, 3 down); PMID 30567732, 30824609
- ENTPD1: ExTRI2; PMID 32452837
- HK2: ExTRI2; PMID 25194422
- CYP17A1: ExTRI2; PMID 29968852
- NUMB: ExTRI2; PMID 35357654
- BCR (BCR activator of RhoGEF and GTPase): ExTRI2; PMID 33045065
- CDKN2B: ExTRI2, TRRUST (0 up, 2 down); PMID 22723377, 24586582
- XBP1: ExTRI2, TRRUST (0 up, 4 down); PMID 24821775, 12524387, 24277074
- FZD7: ExTRI2; PMID 37060074
- DCSTAMP: ExTRI2; PMID 20368579, 22200633
- CCL4: CytReg; PMID 21106671
- TGFBI (transforming growth factor beta induced): ExTRI2; PMID 25585900
- BCL2L1: ExTRI2, TRRUST, TFactS (2 up, 6 down); PMID 11777915, 26657288, 17532053, 12748254
- TNFRSF14: ExTRI2; PMID 36005560
- IRF7: ExTRI2 (0 up, 3 down); PMID 26728228, 28928451
- IL9: ExTRI2, CytReg (3 up, 3 down); PMID 24879792, 24550509
- SDC1: ExTRI2; PMID 24277074
- CYP3A4: ExTRI2; PMID 29968852
- CDKN1B: ExTRI2, GEREDB, NTNU Curated (0 up, 7 down); PMID 10981963, 14737119, 17573669, 19405121, 24269670
- NFKB1: ExTRI2, TRRUST, TFactS, NTNU Curated (0 up, 4 down); PMID 15611242, 19487462
- CDKN2A: ExTRI2 (0 up, 2 down); PMID 29408281, 36005560
- CDH1: ExTRI2 (0 up, 4 down); PMID 26049022
- PTEN (phosphatase and tensin homolog): ExTRI2; PMID 35503721
- GZMB: ExTRI2 (0 up, 3 down); PMID 17125145, 29891681
- CCL8: CytReg (0 up, 2 down); PMID 21801248
- GATA3 (GATA binding protein 3): ExTRI2, GEREDB, NTNU Curated (1 up, 11 down); PMID 12594267, 23053511, 32399548, 24361642, 25262912
- CXCL10: ExTRI2; PMID 10981963
- MAPT: ExTRI2; PMID 37849385
- CCND2: ExTRI2, TRRUST, GEREDB, NTNU Curated, DoRothEA_A (0 up, 14 down); PMID 15509806, 22723377, 19337254, 17392284, 21856866, 19929250, 15507530, 29997218
- OTC: ExTRI2; PMID 35906392
- ADIPOQ: ExTRI2; PMID 30566857
- SAMHD1 (SAM and HD domain containing deoxynucleoside triphosphate triphosphohydrolase 1): ExTRI2; PMID 30355686
- MX2: ExTRI2; PMID 28550121
- CCL2: ExTRI2, TFactS, CytReg, NTNU Curated (5 up, 8 down); PMID 21801248, 12097386, 21106671, 10973278, 23954399, 23041630, 16896941, 26631626 and 1 more
- BBC3: ExTRI2; PMID 36005560
- IL33: ExTRI2; PMID 37279329
- BID: ExTRI2; PMID 36005560
- CTSK: ExTRI2; PMID 20368579, 22200633
- HEY1: ExTRI2; PMID 27880939
- CD40: ExTRI2; PMID 31365872
- VCAM1: ExTRI2; PMID 18048767
- IGFBP4: ExTRI2; PMID 11341761
- LMO2: ExTRI2 (1 up, 1 down); PMID 25769544
- BCL6: TRRUST, TFactS, NTNU Curated (0 up, 2 down); PMID 12407182, 22493480
- ACAN: ExTRI2; PMID 28671040
- ADAR: ExTRI2; PMID 23209284
- BAG5: ExTRI2; PMID 34126157
- NOTCH1: ExTRI2 (0 up, 2 down); PMID 32907850
- TGFB1: ExTRI2; PMID 20212093
- TP53: ExTRI2, NTNU Curated (4 up, 28 down); PMID 23852341, 37556508, 15577913, 28030830, 18346918, 21911423, 32234966, 24145719 and 21 more
- CHEK1 (checkpoint kinase 1): ExTRI2, TRRUST (0 up, 3 down); PMID 18346918
- SMAD4: ExTRI2 (0 up, 3 down); PMID 31346987, 18245479
- STAT1: ExTRI2 (2 up, 4 down); PMID 35889891, 25597995, 27251748, 28671040, 30567732
- RHOA (ras homolog family member A): ExTRI2 (0 up, 2 down); PMID 15860730
- MIR361: ExTRI2; PMID 23166356
- IL17F: ExTRI2; PMID 37950867
- CISH: ExTRI2; PMID 20702579
- IFNG: ExTRI2, CytReg, GEREDB (2 up, 6 down); PMID 12097386, 19631565, 21518797, 24879792, 29891681, 23018130, 24361642
- PKM: ExTRI2; PMID 25194422
- CCNA2: ExTRI2, GEREDB (0 up, 3 down); PMID 11341761, 11920165
- IFITM3: ExTRI2; PMID 28550121
- FOXO3: ExTRI2; PMID 31903146
- CD80 (CD80 molecule): ExTRI2, TRRUST, SIGNOR (0 up, 7 down); PMID 12860928, 25543051, 27546522
- MAPK4: ExTRI2; PMID 29471534
- CDKN1A: ExTRI2, TRRUST, GEREDB (0 up, 10 down); PMID 16142238, 18346918, 24586582, 21241187, 36005560, 24269670, 34698964, 31915197 and 1 more
- IL5: ExTRI2, TFactS, GOA, CytReg, NTNU Curated (3 up, 7 down); PMID 12097386, 31127030, 23018130
- GLI1: ExTRI2, IntAct (0 up, 2 down); PMID 25490446, 28754906
- LITAF: ExTRI2, TRRUST, SIGNOR, DoRothEA_A (0 up, 7 down); PMID 23795761, 27764808
- SOCS2: ExTRI2, GEREDB (0 up, 5 down); PMID 19406940, 24892698, 25088465
- MAD2L1 (mitotic arrest deficient 2 like 1): ExTRI2; PMID 27077767
- ODC1: ExTRI2; PMID 35906392
- MYC: ExTRI2, TRRUST (2 up, 11 down); PMID 21394099, 25805589, 21856866, 10981963, 26416427, 27764808, 15507530, 23001145 and 4 more
- NLRP3: ExTRI2 (0 up, 10 down); PMID 35451420, 29072703
- CCL15 (C-C motif chemokine ligand 15): ExTRI2; PMID 10973278
- MIR30A: ExTRI2; PMID 23450486
- TSLP: ExTRI2; PMID 37279329
- JAK2: ExTRI2; PMID 27268052
- IGFALS: ExTRI2; PMID 20702579
- CASP1: ExTRI2 (1 up, 1 down); PMID 30409904
- ITM2B: ExTRI2 (0 up, 6 down); PMID 25557390, 26862951
- IL10: ExTRI2 (1 up, 2 down); PMID 23980208, 28586108, 12594267, 37653127
- GADD45A: ExTRI2 (1 up, 1 down); PMID 28671040, 24269670
- IL17A: ExTRI2, GEREDB, NTNU Curated (2 up, 8 down); PMID 19631565, 20212093, 36651876, 37950867, 25262912
- IL23A: ExTRI2; PMID 20212093
- PDCD2: ExTRI2, TRRUST (0 up, 12 down); PMID 20605493, 11854457, 17468402, 19405121
- ZEB1: ExTRI2 (3 up, 1 down); PMID 30178847, 26049022
- HDAC7: TRRUST, DoRothEA_A (0 up, 2 down); PMID 11929873
- HES1: ExTRI2; PMID 27880939
- CCL3: ExTRI2, CytReg (0 up, 5 down); PMID 21106671, 23169640, 10981963, 17151114, 27534555
- SNAI1: ExTRI2 (0 up, 2 down); PMID 35484551
- SELPLG: ExTRI2; PMID 20519643
- JUNB: ExTRI2; PMID 21190961
- STAT5A: ExTRI2; PMID 20124477
- IL22: ExTRI2; PMID 36651876
- RGS4: ExTRI2, GEREDB (1 up, 2 down); PMID 20630860
- SFRP2: ExTRI2; PMID 27074224
- IL10RA: ExTRI2 (0 up, 2 down); PMID 27268052
- RUVBL1: ExTRI2 (0 up, 3 down); PMID 27066592
- PRKD2: ExTRI2; PMID 31980486
- PMAIP1: ExTRI2; PMID 36005560
- IFNB1: ExTRI2; PMID 35324997
- MIR142: ExTRI2; PMID 31431691
- SUMO1: ExTRI2, TRRUST, SIGNOR (0 up, 4 down); PMID 22723377
- CCR2: ExTRI2; PMID 26631626
- CD55: ExTRI2; PMID 34031614
- STAT3: ExTRI2, TRRUST, NTNU Curated (0 up, 2 down); PMID 17951530, 11120780, 30567732
- IL2: ExTRI2; PMID 23018130
- ERVW-1: ExTRI2; PMID 29312557
- BCOR: ExTRI2; PMID 34461985
- IL1B: ExTRI2, CytReg (1 up, 2 down); PMID 21106671, 29072703
- S100A9: ExTRI2 (1 up, 1 down); PMID 34614509
- MCM3AP: ExTRI2; PMID 10733502
- NOS2 (nitric oxide synthase 2): NTNU Curated; PMID 21190961
- IL4: ExTRI2, CytReg (4 up, 8 down); PMID 11374866, 12097386, 29696026, 26188063, 28096407, 20212093, 12594267, 24361642
- ZBTB7B (zinc finger and BTB domain containing 7B): ExTRI2; PMID 28671040
- NFATC1: ExTRI2 (0 up, 2 down); PMID 20368579, 22893614, 22200633, 33199235
- SRF: ExTRI2; PMID 37967194
- NOX4: ExTRI2 (0 up, 2 down); PMID 30805081
- S1PR1: ExTRI2; PMID 25176650
- SLC2A3: ExTRI2; PMID 25194422
- GLI2: ExTRI2; PMID 25490446
- PLA2G2A: ExTRI2 (0 up, 2 down); PMID 17908795
- FAS (Fas cell surface death receptor): ExTRI2; PMID 21190961
- ARG1: ExTRI2; PMID 35906392
- CSN2: ExTRI2, GEREDB (0 up, 2 down); PMID 12944904
- MAP2K4: ExTRI2; PMID 29471534
- BAG6: ExTRI2; PMID 21041953
- BAK1: ExTRI2; PMID 36005560
- MYBL1: ExTRI2 (1 up, 1 down); PMID 25769544
- MIR31: ExTRI2 (0 up, 3 down); PMID 29133396, 33189730
- HHEX: ExTRI2; PMID 32601467
- CD63: ExTRI2, NTNU Curated (1 up, 4 down); PMID 21270405, 27665947
- BACH2: ExTRI2; PMID 31552021, 24277074
- NOTCH2: ExTRI2 (0 up, 5 down); PMID 28232365
- IL18: ExTRI2, TFactS, CytReg, NTNU Curated (3 up, 4 down); PMID 12817026
- DAPK2: ExTRI2; PMID 33393503
- DLL4 (delta like canonical Notch ligand 4): ExTRI2; PMID 27880939
- PDCD1LG2: ExTRI2 (0 up, 2 down); PMID 30567732
- IRF1: ExTRI2; PMID 30567732
- BCL2L11: ExTRI2 (0 up, 2 down); PMID 31395741
- E2F3: ExTRI2; PMID 28671040
- IL6 (interleukin 6): ExTRI2, CytReg, GEREDB (2 up, 8 down); PMID 21106671, 15507530, 31954378, 23169640, 20212093
- CSF1 (colony stimulating factor 1): CytReg (0 up, 2 down); PMID 21106671
- ERVFRD-1: ExTRI2; PMID 29312557
- SLC2A1: ExTRI2; PMID 25194422
- MAPK14: ExTRI2; PMID 29972264
- TBX21: ExTRI2 (0 up, 3 down); PMID 32634740, 19631565, 29891681, 24361642
- ATM (ATM serine/threonine kinase): ExTRI2; PMID 28544233
- EP300: ExTRI2 (0 up, 3 down); PMID 21041953

Targets with no sign in the literature, given a negative sign by the database's default rules (31):
- ADH6 (alcohol dehydrogenase 6 (class V)): TFactS
- AIM2 (absent in melanoma 2): ExTRI2; PMID 34521812
- BCL6B (BCL6B transcription repressor): ExTRI2; PMID 29393377, 9632807
- BMI1 (BMI1 proto-oncogene, polycomb ring finger): IntAct; PMID 27505670
- CCND3 (cyclin D3): ExTRI2; PMID 20404856
- CCR7 (C-C motif chemokine receptor 7): ExTRI2; PMID 22427637
- CD44 (CD44 molecule (IN blood group)): ExTRI2; PMID 19487462
- CD69 (CD69 molecule): ExTRI2; PMID 17088997
- CD83 (CD83 molecule): ExTRI2; PMID 31586401
- CD86 (CD86 molecule): ExTRI2; PMID 31586401
- CTLA4 (cytotoxic T-lymphocyte associated protein 4): ExTRI2; PMID 27601670
- CYBB (cytochrome b-245 beta chain): ExTRI2; PMID 30805081
- ERBB3 (erb-b2 receptor tyrosine kinase 3): ExTRI2; PMID 28356518
- GAPDH (glyceraldehyde-3-phosphate dehydrogenase): ExTRI2; PMID 14655758
- GAS5 (growth arrest specific 5): ExTRI2; PMID 18406879
- HDAC4 (histone deacetylase 4): TFactS
- HES5 (hes family bHLH transcription factor 5): ExTRI2; PMID 23160044
- HIF1A (hypoxia inducible factor 1 subunit alpha): ExTRI2; PMID 7744182, 33376737
- HSP90AA1 (heat shock protein 90 alpha family class A member 1): ExTRI2; PMID 14655758
- ICAM1 (intercellular adhesion molecule 1): ExTRI2; PMID 29669250
- IFI16 (interferon gamma inducible protein 16): ExTRI2; PMID 26185770
- IGHD (immunoglobulin heavy constant delta): ExTRI2; PMID 16194898
- IL33R (interleukin 33 receptor): ExTRI2; PMID 32179158
- LCP1 (lymphocyte cytosolic protein 1): ExTRI2; PMID 10469447
- LPP (LIM domain containing preferred translocation partner in lipoma): ExTRI2; PMID 16896311
- MIR34A (microRNA 34a): ExTRI2; PMID 33502806
- NRN1 (neuritin 1): ExTRI2; PMID 33711260
- PPIG (peptidylprolyl isomerase G): ExTRI2; PMID 29968852
- SNAI2 (snail family transcriptional repressor 2): ExTRI2; PMID 35484551
- ZBTB7A (zinc finger and BTB domain containing 7A): ExTRI2; PMID 9927193
- ZEB2 (zinc finger E-box binding homeobox 2): ExTRI2; PMID 38060451
